Organism: Campylobacter jejuni (strain RM1221)

Sub-pathway: 5-aminolevulinate from L-glutamyl-tRNA(Glu)
Step 1 of 2: Glutamyl-tRNA reductase, gene hemA (CJE0646), UniProt Q5HVM4, EC 1.2.1.70
  (S)-4-amino-5-oxopentanoate + tRNA(Glu) + NADP(+) = L-glutamyl-tRNA(Glu) + NADPH + H(+) [RHEA:12344]
  Function: Catalyzes the NADPH-dependent reduction of glutamyl-tRNA(Glu) to glutamate 1-semialdehyde (GSA).
  Evidence for the pathway: by sequence model
Step 2 of 2: Glutamate-1-semialdehyde 2,1-aminomutase, gene hemL (CJE0940), UniProt Q5HUU3, EC 5.4.3.8
  (S)-4-amino-5-oxopentanoate = 5-aminolevulinate [RHEA:14265]
  Cofactors: pyridoxal 5'-phosphate
  Location: Cytoplasm
  Evidence for the pathway: by sequence model

Sub-pathway: coproporphyrinogen-III from 5-aminolevulinate
Step 2 of 4: Porphobilinogen deaminase, gene hemC (CJE0649), UniProt Q5HVM1, EC 2.5.1.61
  4 porphobilinogen + H2O = hydroxymethylbilane + 4 NH4(+) [RHEA:13185]
  Cofactors: dipyrromethane
  Evidence for the pathway: by sequence model
Step 4 of 4: Uroporphyrinogen decarboxylase, gene hemE (CJE1379), UniProt Q5HTL9, EC 4.1.1.37
  uroporphyrinogen III + 4 H(+) = coproporphyrinogen III + 4 CO2 [RHEA:19865]
  Location: Cytoplasm
  Function: Catalyzes the decarboxylation of four acetate groups of uroporphyrinogen-III to yield coproporphyrinogen-III.
  Evidence for the pathway: by sequence model

Pathway: protoporphyrin-IX biosynthesis (porphyrin-containing compound metabolism) in Campylobacter jejuni (strain RM1221).
